W 7
Felis catus, Comparative Toxicogenomics Database, MeSH C017967

Interactions in context:
- W 7 inhibits the reaction [Hydrogen Peroxide results in increased activity of MAPK1 protein] (PMID 15328380)
- W 7 inhibits the reaction [Hydrogen Peroxide results in increased activity of MAPK3 protein] (PMID 15328380)
